Pathway figure: Cell Fate by Hypochlorous Acid
Paper: Advances in endogenous hypochlorous acid-mediated regulation of tumor cell fates. Weikang Zhao, et al. Front Cell Dev Biol. 2026 May 28;14(NA). PMC13254268, F3
Automatic matches of the figure's words to Homo sapiens gene names (unchecked): TPO, SOD1, SOD2, SOD3, CASP9, CUX1, CYTIP, CRTAP, GSK3B, NOS2, ISYNA1

Caption: Regulation of Cell Fate by Hypochlorous Acid. HOCl regulates cell fate (apoptosis, proliferation, senescence, differentiation) via multiple pathways: it induces apoptosis through SOD inactivation and the cytC/Apaf1 cascade, drives senescence via β-catenin/p53, and modulates proliferation/differentiation through HOCl-LDL
